Pathway figure: Co-enriched pathways of DEGs and DEMs induced by early-life PFOS exposure in 9-week-old offspring rats (N=4 for transcriptomics and N=8 for metabolomics)
Paper: Intergenerational metabolic toxicity of perfluorooctanesulfonic acid exposure in adult offspring rats: a multi-omics approach. Guoqi Yu, et al. Front Endocrinol (Lausanne). 2025;16(NA). PMC12488417, F5
Possible Homo sapiens genes, matched automatically to the figure's text: GPI, PLAT, PLPP3, LPA, PLD1, PID1, RBP4, JAK2, SOCS3, STRA6, STAT3

Caption: Co-enriched pathways of DEGs and DEMs induced by early-life PFOS exposure in 9-week-old offspring rats (N=4 for transcriptomics and N=8 for metabolomics). (A) pathway of glycerophospholipid metabolism for 0.03 mg/kg group. (B) pathway of retinol metabolism for 0.3 mg/kg group. DEGs, differentially expressed genes. DEMs, differentially expressed metabolites. Only the most significant pathways of each dose of PFOS exposure group were presented. Official name of genes and metabolites, information of other significant pathways can be referred to Supplementary Tables S4, S5. The filled color accounts for the direction of gene or metabolite regulation (red: up-regulated, green: down-regulated)
